EC 1.3.8.8: long-chain acyl-CoA dehydrogenase (BRENDA) (part 2 of 3)

Inhibitors (-):
- 2-hexadecenoyl-CoA; Rattus norvegicus [Ikeda 1985c]
- 2-mercaptoacetate (inhibition by administration in vivo); Rattus norvegicus [Bauche 1981]
- 2-octynoyl-CoA (65% inhibition at 5 mol inhibitor/mol enzyme); Sus scrofa [Eder 1997]
- 2-octynoyl-CoA (90% inhibition at 5 mol inhibitor/mol enzyme); Homo sapiens [Eder 1997]
- 2-octynoyl-CoA (inactivation); Homo sapiens [Nandy 1996]
- Ag+ (1 mM, complete inhibition of the recombinant enzyme); Acinetobacter sp. [Tani 2002]
- AgNO3 (strong inhibition of apo and holo forms at 0.1 mM); Rattus norvegicus [Okamura-Ikeda 1985]
- Cu2+ (1 mM, complete inhibition of the recombinant enzyme); Acinetobacter sp. [Tani 2002]
- CuCl2 (strong inhibition of apo and holo forms at 0.1 mM); Rattus norvegicus [Okamura-Ikeda 1985]
- Hg2+ (1 mM, 61% inhibition of the recombinant enzyme); Acinetobacter sp. [Tani 2002]
- HgCl2 (inhibition of enzyme-catalyzed C-2 proton-deuteron exchange reactions); Rattus norvegicus [Ikeda 1985b]
- HgCl2 (strong inhibition of apo and holo forms at 0.1 mM); Rattus norvegicus [Okamura-Ikeda 1985]
- iodoacetic acid (50% inhibition of apoenzyme at 2 mM, not inhibitory for the holo form); Rattus norvegicus [Okamura-Ikeda 1985]
- Methylmercury chloride (strong inhibition of apo and holo forms at 1 mM); Rattus norvegicus [Okamura-Ikeda 1985]
- Methylmercury iodide (inhibition of enzyme-catalyzed C-2 proton-deuteron exchange reactions); Rattus norvegicus [Ikeda 1985b]
- Methylmercury iodide (strong inhibition of the apoenzyme at 0.1 mM, not inhibitory for the holo form); Rattus norvegicus [Okamura-Ikeda 1985]
- Mn2+ (1 mM, 72% inhibition of the recombinant enzyme); Acinetobacter sp. [Tani 2002]
- N-ethylmaleimide (10% inhibition at 0.25 mM in control fibroblasts); Homo sapiens [Ijlst 1993]
- N-ethylmaleimide (strong inhibition of the apoenzyme at 2 mM, not inhibitory for the holo form even at higher concentrations like 5 mM); Rattus norvegicus [Okamura-Ikeda 1985]
- p-chloromercuribenzoate (inhibition of enzyme-catalyzed C-2 proton-deuteron exchange reactions); Rattus norvegicus [Ikeda 1985b]
- p-hydroxymercuribenzoate (strong inhibition of the apoenzyme at 0.1 mM, not inhibitory for the holo form even at higher concentrations like 1 mM); Rattus norvegicus [Okamura-Ikeda 1985]
- palmitoyl-CoA (inhibition by micelle formation at concentrations up to 0.004 mM, reversed by fatty acid free bovine serum albumin); Bos taurus [Hall 1976]
- Pb2+ (1 mM, 23% inhibition of the recombinant enzyme); Acinetobacter sp. [Tani 2002]
- Zn2+ (1 mM, 19% inhibition of the recombinant enzyme); Acinetobacter sp. [Tani 2002]

KM:
- 0.00064 mM for omega-phenyldecanoyl-CoA; Rattus norvegicus [Yamada 1987]
- 0.0008 mM for electron-transfer flavoprotein; Rattus norvegicus [Furuta 1981a]
- 0.00087 mM for palmitoyl-CoA (acyl-CoA dehydrogenase activity skin fibroblasts, lab data of a 6-year old male patient with VLCAD deficiency during rhabdomyolysis); Homo sapiens [Korematsu 2009]
- 0.001 mM for palmitoyl-CoA; Bos taurus [Hall 1976]
- 0.001 mM for palmitoyl-CoA (in the presence of fatty acid free bovine serum albumin); Bos taurus [Hall 1976]
- 0.0014 mM for FAD; Rattus norvegicus [Ikeda 1983]
- 0.0015 mM for dodecanoyl-CoA; Sus scrofa [Eder 1997]
- 0.00164 mM for omega-phenyldodecanoyl-CoA; Rattus norvegicus [Yamada 1987]
- 0.0022 mM for decanoyl-CoA; Sus scrofa [Eder 1997]
- 0.0023 mM for tetradecanoyl-CoA; Sus scrofa [Eder 1997]
- 0.0025 mM for FAD; Rattus norvegicus [Ikeda 1985c]
- 0.0025 mM for palmitoyl-CoA; Rattus norvegicus [Ikeda 1985c]
- 0.0033 mM for octanoyl-CoA; Sus scrofa [Eder 1997]
- 0.0036 mM for palmitoyl-CoA; Sus scrofa [Eder 1997]
- 0.0037 mM for stearoyl-CoA; Sus scrofa [Eder 1997]
- 0.00471 mM for octanoyl-CoA (acyl-CoA dehydrogenase activity skin fibroblasts, lab data of a 6-year old male patient with VLCAD deficiency during rhabdomyolysis); Homo sapiens [Korematsu 2009]
- 0.0054 mM for stearoyl-CoA; Rattus norvegicus [Ikeda 1985c]
- 0.00571 mM for dodecanoyl-CoA; Rattus norvegicus [Suzuki 1989]
- 0.0063 mM for hexanoyl-CoA; Sus scrofa [Eder 1997]
- 0.0065 mM for oleoyl-CoA; Rattus norvegicus [Ikeda 1985c]
- 0.007 mM for dodecanoyl-CoA; Homo sapiens [Eder 1997]
- 0.0074 mM for tetradecanoyl-CoA; Rattus norvegicus [Ikeda 1985c]
- 0.008 mM for octanoyl-CoA; Homo sapiens [Eder 1997]
- 0.008 mM for stearoyl-CoA; Homo sapiens [Eder 1997]
- 0.0083 mM for electron-transfer flavoprotein; Rattus norvegicus [Ikeda 1985c]
- 0.009 mM for dodecanoyl-CoA; Rattus norvegicus [Ikeda 1985c]
- 0.009 mM for electron-transfer flavoprotein (saturating dodecanoyl-CoA); Sus scrofa [Eder 1997]
- 0.0092 mM for palmitoyl-CoA; Rattus norvegicus [Yamada 1987]
- 0.01 mM for decanoyl-CoA; Homo sapiens [Eder 1997]
- 0.01 mM for tetradecanoyl-CoA; Homo sapiens [Eder 1997]
- 0.0111 mM for palmitoyl-CoA; Rattus norvegicus [Suzuki 1989]
- 0.0112 mM for stearoyl-CoA; Rattus norvegicus [Suzuki 1989]
- 0.012 mM for electron-transfer flavoprotein (saturating dodecanoyl-CoA, measured with ETF from pig kidney); Homo sapiens [Eder 1997]
- 0.0125 mM for tetradecanoyl-CoA; Rattus norvegicus [Suzuki 1989]
- 0.014 mM for palmitoyl-CoA; Homo sapiens [Eder 1997]
- 0.019 mM for decanoyl-CoA; Rattus norvegicus [Suzuki 1989]
- 0.0243 mM for decanoyl-CoA; Rattus norvegicus [Ikeda 1985c]
- 0.029 mM for hexanoyl-CoA; Homo sapiens [Eder 1997]
- 0.068 mM for lauroyl-CoA (pH 8.5, recombinant enzyme); Acinetobacter sp. [Tani 2002]
- 0.123 mM for octanoyl-CoA; Rattus norvegicus [Ikeda 1985c]
- 0.13 mM for decanoyl-CoA; Bos taurus [Dommes 1984]
- 0.2 mM for 5-cis-decenoyl-CoA; Bos taurus [Dommes 1984]
- 0.2 mM for dodecanoyl-CoA; Bos taurus [Dommes 1984]
- 0.23 mM for octanoyl-CoA; Bos taurus [Dommes 1984]
- 0.24 mM for cis,cis,cis,cis-4,7,10,13-hexadecatetraenoyl-CoA; Bos taurus [Dommes 1984]
- 0.25 mM for 4-cis-decenoyl-CoA; Bos taurus [Dommes 1984]
- 0.29 mM for stearoyl-CoA; Bos taurus [Dommes 1984]
- 0.32 mM for 4-cis,7-cis-decadienoyl-CoA; Bos taurus [Dommes 1984]
- 0.32 mM for 6-cis-decenoyl-CoA; Bos taurus [Dommes 1984]
- 0.38 mM for tetradecanoyl-CoA; Bos taurus [Dommes 1984]
- 0.55 mM for hexanoyl-CoA; Bos taurus [Dommes 1984]
- 0.78 mM for palmitoyl-CoA; Bos taurus [Dommes 1984]
- 1 mM for phenazine methosulfate; Rattus norvegicus [Ikeda 1985c]
- 1.1 mM for phenazine methosulfate; Rattus norvegicus [Ikeda 1983]

kcat:
- 0.5 s-1 for palmitoyl-CoA (enzyme-catalyzed C-2 proton-deuteron exchange reaction); Rattus norvegicus [Ikeda 1985b]
- 1.67 s-1 for palmitoyl-CoA (saturating ETF); Bos taurus [Hall 1976]
- 2.17 s-1 for palmitoyl-CoA; Homo sapiens [Djordjevic 1994]
- 2.25 s-1 for decanoyl-CoA; Homo sapiens [Djordjevic 1994]
- 2.25 s-1 for octanoyl-CoA; Homo sapiens [Djordjevic 1994]
- 5.4 s-1 for palmitoyl-CoA; Rattus norvegicus [Ikeda 1985b]

Specific activity:
- heterozygous ACADVL mutation carriers show residual VLCAD activities of 23.7 to 54.2%; Homo sapiens [ter Veld 2009]
- residual VLCAD activity of patients with confirmed VLCAD-deficiency is between 0.3 and 1.1%; Homo sapiens [ter Veld 2009]
- 0.00034 µmol/min/mg (crude extract, strain TH183, genotype fadR251(S), acetate and oleate as carbon source); Escherichia coli [Hughes 1988]
- 0.00052 µmol/min/mg (crude extract, strain TH18, genotype fadR251(S), acetate as carbon source); Escherichia coli [Hughes 1988]
- 0.00064 µmol/min/mg (crude extract, strain TH182, genotype fadR250(S) acetate as carbon source); Escherichia coli [Hughes 1988]
- 0.00083 µmol/min/mg (crude extract, strain TH182, genotype fadR250(S), acetate and oleate as carbon source); Escherichia coli [Hughes 1988]
- 0.0011 µmol/min/mg (crude extract, strain TH181, genotype fadR+, acetate as carbon source); Escherichia coli [Hughes 1988]
- 0.00238 µmol/min/mg (MCAD activity, controls); Homo sapiens [ter Veld 2009]
- 0.0038 µmol/min/mg (crude extract, strain TH181, genotype fadR+, acetate and oleate as carbon source); Escherichia coli [Hughes 1988]
- 0.0046 µmol/min/mg (crude extract, strain RS3010, genotype fadR1, acetate as carbon source); Escherichia coli [Hughes 1988]
- 0.0055 µmol/min/mg (crude extract, strain RS3010, genotype fadR1, acetate and oleate as carbon source); Escherichia coli [Hughes 1988]
- 0.00695 µmol/min/mg (VLCAD activity, controls, range 0.00195 to 0.01191); Homo sapiens [ter Veld 2009]
- 0.01241 µmol/min/mg (fibroblast homogenates, palmitoyl-CoA); Homo sapiens [Ijlst 1993]
- 0.06 µmol/min/mg (purified holoenzyme, arachidonoyl-CoA); Rattus norvegicus [Ikeda 1985c]
- 0.06037 µmol/min/mg (LCAD enzyme activity in livers of partially deficient LCAD mice 8 weeks after injection of recombinant adeno-associated viral mLCAD vector via the hepatic portal vein); Mus musculus [Beattie 2008]
- 0.076 µmol/min/mg (purified enzyme, butyryl-CoA); Bos taurus [Hall 1976]
- 0.1 µmol/min/mg (purified enzyme, butyryl-CoA); Rattus norvegicus [Furuta 1981a]
- 0.1 µmol/min/mg (purified holoenzyme, erucoyl-CoA); Rattus norvegicus [Ikeda 1985c]
- 0.19 µmol/min/mg (purified enzyme, palmitoyl-CoA, 0.12 nmol/ml ETF); Bos taurus [Hall 1976]
- 0.2546 µmol/min/mg (LCAD enzyme activity in tibialis anterior muscle of LCAD-heterozygous deficient mice 10 weeks post-injection 1 x 10exp11 vg recombinant adeno-associated viral mLCAD); Mus musculus [Beattie 2008]
- 0.259 µmol/min/mg (purified enzyme, palmitoyl-CoA, 0.24 nmol/ml ETF); Bos taurus [Hall 1976]
- 0.27 µmol/min/mg (purified enzyme, (R/S)-2-methylpalmitoyl-CoA); Homo sapiens [Battaile 1998]
- 0.272 µmol/min/mg (purified enzyme, octanoyl-CoA); Bos taurus [Hall 1976]
- 0.3 µmol/min/mg (purified holoenzyme, docosanoyl-CoA); Rattus norvegicus [Ikeda 1985c]
- 0.34 µmol/min/mg (purified enzyme, (S)-2-methylpentadecanoyl-CoA); Homo sapiens [Battaile 1998]
- 0.38 µmol/min/mg (purified holoenzyme, linolenoyl-CoA); Rattus norvegicus [Ikeda 1985c]
- 0.39 µmol/min/mg (purified enzyme, palmitoyl-CoA); Homo sapiens [Battaile 1998]
- 0.7 µmol/min/mg (purified holoenzyme, octanoyl-CoA); Rattus norvegicus [Ikeda 1985c]
- 0.72 µmol/min/mg (purified holoenzyme, linoleoyl-CoA); Rattus norvegicus [Ikeda 1985c]
- 0.8 µmol/min/mg (purified enzyme, decanoyl-CoA); Rattus norvegicus [Furuta 1981a]
- 0.82 µmol/min/mg (purified enzyme, palmitoyl-CoA); Rattus norvegicus [Furuta 1981a]
- 0.9 µmol/min/mg (purified holoenzyme, eicosanoyl-CoA); Rattus norvegicus [Ikeda 1985c]
- 1.13 µmol/min/mg (purified holoenzyme, oleoyl-CoA); Rattus norvegicus [Ikeda 1985c]
- 1.48 µmol/min/mg (purified apoenzyme, palmitoyl-CoA); Rattus norvegicus [Okamura-Ikeda 1985]
- 1.5 µmol/min/mg (purified holoenzyme, decanoyl-CoA); Rattus norvegicus [Ikeda 1985c]
- 1.5 µmol/min/mg (purified holoenzyme, palmitoyl-CoA); Rattus norvegicus [Okamura-Ikeda 1985]
- 1.51 µmol/min/mg (purified holoenzyme, palmitoleoyl-CoA); Rattus norvegicus [Ikeda 1985c]
- 1.52 µmol/min/mg (purified apoenzyme, palmitoyl-CoA); Rattus norvegicus [Ikeda 1985c]
- 1.6 µmol/min/mg (purified holoenzyme, stearoyl-CoA); Rattus norvegicus [Ikeda 1985c]
- 1.8 µmol/min/mg (purified holoenzyme, dodecanoyl-CoA); Rattus norvegicus [Ikeda 1985c]
- 1.96 µmol/min/mg (purified holoenzyme, palmitoyl-CoA); Rattus norvegicus [Ikeda 1985c]
- 15.27 µmol/min/mg (purified enzyme, decanoyl-CoA); Homo sapiens [Eder 1997]
- 2.1 µmol/min/mg (purified holoenzyme, tetradecanoyl-CoA); Rattus norvegicus [Ikeda 1985c]
- 32.5 µmol/min/mg (purified enzyme, decanoyl-CoA); Bos taurus [Dommes 1984]

Function:
- evolution (the enzyme belongs to the acyl-CoA dehydrogenases family of FAD-dependent flavoproteins that catalyze the alpha,beta-dehydrogenation of thioester substrates); Caenorhabditis elegans [Li 2010]
- metabolism (the enzyme is specific for platensimycin and platencin biosynthesis); Streptomyces platensis [Rudolf 2015]
- physiological function (long-chain acyl-CoA dehydrogenase is a mitochondrial flavoenzyme that plays no role in long-chain fatty acid beta-oxidation in heart, liver, and skeletal muscle, overview); Homo sapiens [Maher 2010]
- physiological function (the enzyme is involved in the initial step of the mitochondrial beta-oxidation spiral, ACADs catalyze the dehydrogenation of acyl-CoAs with the formation of a trans double bond between the Calpha and Cbeta atoms); Caenorhabditis elegans [Li 2010]

Localisation:
- cytosol (CTE-II); Mus musculus, Homo sapiens, Rattus norvegicus [Yamada 2005]
- mitochondrial membrane; Homo sapiens [McAndrew 2008, Goetzman 2007]
- mitochondrion; Rattus norvegicus, Bos taurus, Homo sapiens, Sus scrofa, Mus musculus, Caenorhabditis elegans [Suzuki 1989, Matsubara 1989, Ikeda 1983, Ikeda 1987, Ikeda 1985a, Okamura-Ikeda 1985, Ikeda 1985b, Ikeda 1985c, Dommes 1984, Furuta 1981a, Veitch 1988, Chalmers 1987, Hall 1976, Yamada 1987, Hauge 1956, Bauche 1981, Gohil 1983, Furuta 1981b, Veitch 1989, Battaile 1998, Clark-Taylor 2004, Mason 2005, Gobin-Limballe 2007, Werdich 2007, Zia 2007]
- mitochondrion; further papers [Zhang 2007, Beattie 2008, Arnold 2009, Korematsu 2009, Li 2010, Maher 2010]
- mitochondrion (MTE-II); Mus musculus, Homo sapiens, Rattus norvegicus [Yamada 2005]
- mitochondrion (inner mitochondrial membrane); Homo sapiens [Goetzman 2007]
- nucleus (CTE-II); Homo sapiens [Yamada 2005]

Source tissue:
- LCAD real-time RT-PCR expression analysis in different tissues; Homo sapiens [Maher 2010]
- not detectable in spermatogonia; Mus musculus [Takagi 2006]
- adult; Mus musculus [Yamada 2005]
- brain; Mus musculus [Takagi 2003]
- brain (embryonic brain shows low but significant activity, activity with 3-keto-palmitoyl-CoA as substrate is 23% and with palmitoyl-CoA 11% of the corresponding activity in adult liver); Homo sapiens [Oey 2006]
- brain (exclusive expression of isoform CTE-II); Mus musculus, Homo sapiens [Yamada 2005]
- cardiac myocyte; Mus musculus [Werdich 2007]
- cardiomyocyte; Mus musculus [Werdich 2007]
- central nervous system; Mus musculus, Rattus norvegicus, Homo sapiens [Yamada 2005, Oey 2006]
- embryo; Mus musculus, Homo sapiens [Yamada 2005, Oey 2006]
- embryo (in culture until blastocyst stage is reached, from control and null mutant mice, analysis of developmental competence); Mus musculus [Berger 2004]
- fetus; Homo sapiens [Oey 2006]
- fibroblast; Homo sapiens [Battaile 1998, Merritt II 2006, Gobin-Limballe 2007, Law 2007]
- fibroblast (normal and VLCAD-deficient individuals); Homo sapiens [Djouadi 2005]
- heart; Bos taurus, Mus musculus [Hall 1976, Werdich 2007]
- heart (activity declines 34% during 30 min of ischemia); Rattus norvegicus [Mason 2005]
- heart (very low enzyme content); Homo sapiens [Maher 2010]
- hepatocyte; Mus musculus [Beattie 2008]
- kidney; Sus scrofa [Eder 1997]
- leukocyte; Homo sapiens [Law 2007]
- liver; Rattus norvegicus, Bos taurus, Homo sapiens, Sus scrofa, Mus musculus [Suzuki 1989, Matsubara 1989, Ikeda 1983, Ikeda 1987, Ikeda 1985a, Okamura-Ikeda 1985, Ikeda 1985b, Ikeda 1985c, Dommes 1984, Furuta 1981a, Veitch 1988, Chalmers 1987, Hall 1976, Yamada 1987, Hauge 1956, Bauche 1981, Furuta 1981b, Veitch 1989, Aoyama 1995, Merritt II 2006, Zhang 2007]
- liver (induction of CTE-II and MTE-II by peroxisome proliferators, phenomenon specific to rats); Rattus norvegicus [Yamada 2005]
- liver (very low enzyme content); Homo sapiens [Maher 2010]
- lymphocyte; Homo sapiens [Tajima 2008, ter Veld 2009]
- muscle; Homo sapiens, Mus musculus [Merritt II 2006, Zhang 2007]
- myocardium; Rattus norvegicus [Mason 2005]
- neural retina; Homo sapiens [Oey 2006]
- neuron; Mus musculus, Homo sapiens, Rattus norvegicus [Takagi 2003, Yamada 2005]
- peripheral nervous system; Mus musculus, Rattus norvegicus [Yamada 2005]
- seed (embryonic axis of early-germinating); Helianthus annuus [Bode 1999]
- skeletal muscle; Homo sapiens [Gohil 1983, Battaile 1998]
- skeletal muscle (vastus lateralis, LCAD content compared to that of very-long chain acyl-CoA dehydrogenase, VLCAD, and medium chain acyl-CoA dehydrogenase, MCAD. mRNA presence of LCAD in human skeletal muscle is significantly less than VLCAD and MCAD, LCAD protein is almost undetectable, overview); Homo sapiens [Maher 2010]
- skin; Homo sapiens [Djouadi 2005]
- skin fibroblast; Homo sapiens [Chalmers 1987, Ijlst 1993, Korematsu 2009]
- spermatid; Mus musculus [Takagi 2006]
- spinal cord (embryonic spinal cord shows low but significant activity, activity with 3-keto-palmitoyl-CoA as substrate is 23% and with palmitoyl-CoA 11% of the corresponding activity in adult liver); Homo sapiens [Oey 2006]
- testis (before postnatal day 10, BACH is detected at very low levelsthen, BACH content rapidly increases from postnatal day 14 and reaches maximum levels at postnatal day 21, remaining high until at least postnatal day 70); Mus musculus [Takagi 2006]
- tibialis anterior (muscle); Mus musculus [Beattie 2008]

Variants:
- VLCAD deficiency alters expression of Ca2+ regulatory proteins; Mus musculus [Werdich 2007]
- VLCAD deficient fibroblasts and pCMV-hVLCAD transiently transfected VLCAD deficient fibroblasts, show antibody specificity, transfected fibroblasts show correction of the metabolic block as demonstrated by normalization of C14- and C16-acylcarnitine species in cell culture media and restoration of VLCAD activity in cells; Homo sapiens [Merritt II 2006]
- construction of null mutant mouse embryos, analysis of developmental competence, at blastocyst transition, the homozygous null mutants do not survive, while the homozygous wild-types continue the normal development, and the heterozygous embryos show an intermediate cavitation rate, addition of fatty acids complexed to albumin into the medium, the deficient embryos survive and overcome the deficiency, overview; Mus musculus [Berger 2004]
- 997insT (frameshift, heterozygote mutation of exon 10, mutation of a myopathic-type very-long-chain acyl-CoA dehydrogenase deficiency); Homo sapiens [Korematsu 2009]
- A364G (patient died suddenly in infancy, severe VLCAD deficiency); Homo sapiens [Djouadi 2005]
- A450P (mutant shows normal wild type activity and greatly reduced mitochondrial membrane association); Homo sapiens [Goetzman 2007]
- A450P (unpurified recombinant enzyme shows increased activity, pure mutant enzyme has wild type activity); Homo sapiens [Goetzman 2007]
- A985G (nearly all patients with residual MCAD activities below 2.5% are homozygous 985A>G carriers); Homo sapiens [ter Veld 2009]
- E261Q (mutant exhibits less than 0.02% of the wild-type activity); Homo sapiens [Djordjevic 1994]
- G520A (patient symptomatic, with episodic rhabdomyolysis); Homo sapiens [Djouadi 2005]
- K259M (missense mutation leading to VLCAD deficiency); Homo sapiens [Law 2007]
- K264E (A790G, heterozygote mutation of exon 9); Homo sapiens [Korematsu 2009]
- L462P (in the pure form, mutant has roughly 30% of wild type activity and greatly reduced mitochondrial membrane association); Homo sapiens [Goetzman 2007]
- L462P (unpurified recombinant enzyme shows increased activity, pure mutant enzyme has 30% activity compared to the wild type enzyme); Homo sapiens [Goetzman 2007]
- L462Q (missense mutation leading to VLCAD deficiency); Homo sapiens [Law 2007]
- R429W (mutant shows 0.2% of wild type activity, the mutation leads to a severe form of VLCAD deficiency); Homo sapiens [Goetzman 2007]
- R429W (the mutation is observed in the severe form of VLCAD deficiency); Homo sapiens [Goetzman 2007]
- R573W (no activity, the mutation leads to a severe form of VLCAD deficiency); Homo sapiens [Goetzman 2007]
- R573W (shows 0.2% of wild type activity); Homo sapiens [Goetzman 2007]
- T199C (all patients with the 199T>C mutation have residual activities above 10%); Homo sapiens [ter Veld 2009]
- T220M (mutant shows 3% of wild type activity, the mutation leads to a mild form of VLCAD deficiency); Homo sapiens [Goetzman 2007]
- T220M (shows 3% of wild type activity, the mutation is observed in the mild form of VLCAD deficiency); Homo sapiens [Goetzman 2007]
- T848C (patients asymptomatic on dietary management); Homo sapiens [Djouadi 2005]
- V243A (mutant shows 22% of wild type activity, the mutation leads to a mild form of VLCAD deficiency); Homo sapiens [Goetzman 2007]
- V243A (shows 22% of wild type activity, the mutation is observed in the mild form of VLCAD deficiency); Homo sapiens [Goetzman 2007]

References:
[Suzuki 1989] Suzuki, H.; Yamada, J.; Watanabe, T.; Suga, T. Compartmentation of dicarboxylic acid beta-oxidation in rat liver: importance of peroxisomes in the metabolism of dicarboxylic acids (1989), Biochim. Biophys. Acta, 990, 25-30.
[Matsubara 1989] Matsubara, Y.; Indo, Y.; Naito, E.; Ozasa, H.; Glassberg, R.; Vockley, J.; Ikeda, Y.; Kraus, J.; Tanaka, K. Molecular cloning and nucleotide sequence of cDNAs encoding the precursors of rat long chain acyl-coenzyme A, short chain acyl-coenzyme A, and isovaleryl-coenzyme A dehydrogenases. Sequence homology of four enzymes of the acyl-CoA dehydrogenase family (1989), J. Biol. Chem., 264, 16321-16331.
[Ikeda 1983] Ikeda, Y.; Dabrowski, C.; Tanaka, K. Separation and properties of five distinct acyl-CoA dehydrogenases from rat liver mitochondria. Identification of a new 2-methyl branched chain acyl-CoA dehydrogenase (1983), J. Biol. Chem., 258, 1066-1076.
[Ikeda 1987] Ikeda, Y.; Keese, S.M.; Fenton, W.A.; Tanaka, K. Biosynthesis of four rat liver mitochondrial acyl-CoA dehydrogenases: in vitro synthesis, import into mitochondria, and processing of their precursors in a cell-free system and in cultured cells (1987), Arch. Biochem. Biophys., 252, 662-674.
[Ikeda 1985a] Ikeda, Y.; Okamura-Ikeda, K.; Tanaka, K. Spectroscopic analysis of the interaction of rat liver short-chain, medium-chain, and long-chain acyl coenzyme A dehydrogenases with acyl coenzyme A substrates (1985), Biochemistry, 24, 7192-7199.
[Okamura-Ikeda 1985] Okamura-Ikeda, K.; Ikeda, Y.; Tanaka, K. An essential cysteine residue located in the vicinity of the FAD-binding site in short-chain, medium-chain, and long-chain acyl-CoA dehydrogenases from rat liver mitochondria (1985), J. Biol. Chem., 260, 1338-1345.
[Ikeda 1985b] Ikeda, Y.; Hine, D.G.; Okamura-Ikeda, K.; Tanaka, K. Mechanism of action of short-chain, medium-chain, and long-chain acyl-CoA dehydrogenases. Direct evidence for carbanion formation as an intermediate step using enzyme-catalyzed C-2 proton/deuteron exchange in the absence of C-3 exchange (1985), J. Biol. Chem., 260, 1326-1337.
[Ikeda 1985c] Ikeda, Y.; Okamura-Ikeda, K.; Tanaka, K. Purification and characterization of short-chain, medium-chain, and long-chain acyl-CoA dehydrogenases from rat liver mitochondria. Isolation of the holo- and apoenzymes and conversion of the apoenzyme to the holoenzyme (1985), J. Biol. Chem., 260, 1311-1325.
[Dommes 1984] Dommes, V.; Kunau, W.H. Purification and properties of acyl coenzyme A dehydrogenases from bovine liver. Formation of 2-trans,4-cis-decadienoyl coenzyme A (1984), J. Biol. Chem., 259, 1789-1797.
[Furuta 1981a] Furuta, S.; Miyazawa, S.; Hashimoto, T. Purification and properties of rat liver acyl-CoA dehydrogenases and electron transfer flavoprotein (1981), J. Biochem., 90, 1739-1750.
[Veitch 1988] Veitch, K.; Draye, J.P.; van Hoof, F.; Stanley, H.; Sherratt, H.S. Effects of riboflavin deficiency and clofibrate treatment on the five acyl-CoA dehydrogenases in rat liver mitochondria (1988), Biochem. J., 254, 477-481.
[Chalmers 1987] Chalmers, R.A.; English, N. Fatty acid oxidation in cultured skin fibroblasts from patients with inherited disorders of fatty acid metabolism: studies on the specificity of acyl-CoA dehydrogenases (1987), Biochem. Soc. Trans., 15, 489-491.
[Hall 1976] Hall, C.L.; Heijkenskjöld, L.; Bartfai, T.; Ernster, L.; Kamin, H. Acyl coenzyme A dehydrogenases and electron-transferring flavoprotein from beef hart mitochondria (1976), Arch. Biochem. Biophys., 177, 402-414.
[Nandy 1996] Nandy, A.; Kieweg, V.; Kraeutle, F.G.; Vock, P.; Kuechler, B.; Bross, P.; Kim, J.J.P.; Rasched, I.; Ghisla, S. Medium-long-chain chimeric human acyl-CoA dehydrogenase: medium-chain enzyme with the active center base arrangement of long-chain acyl-CoA dehydrogenase (1996), Biochemistry, 35, 12402-12411.
[Eder 1997] Eder, M.; Krautle, F.; Dong, Y.; Vock, P.; Kieweg, V.; Kim, J.J.; Strauss, A.W.; Ghisla, S. Characterization of human and pig kidney long-chain-acyl-CoA dehydrogenases and their role in beta-oxidation (1997), Eur. J. Biochem., 245, 600-607.
[Yamada 1987] Yamada, J.; Ogawa, S.; Horie, S.; Watanabe, T.; Suga, T. Participation of peroxisomes in the metabolism of xenobiotic acyl compounds: comparison between peroxisomal and mitochondrial beta-oxidation of omega-phenyl fatty acids in rat liver (1987), Biochim. Biophys. Acta, 921, 292-301.
[Hauge 1956] Hauge, J.G.; Crane, F.L.; Beinert, H. On the mechanism of dehydrogenation of fatty acyl derivatives of coenzyme A (1956), J. Biol. Chem., 219, 727-733.
[Bauche 1981] Bauche, F.; Sabourault, D.; Giudicelli, Y.; Nordmann, J.; Nordmann, R. 2-Mercaptoacetate administration depresses the beta-oxidation pathway through an inhibition of long-chain acyl-CoA dehydrogenase activity (1981), Biochem. J., 196, 803-809.
[Gohil 1983] Gohil, K.; Jones, D.A.; Edwards, R.H.T. Fatty acid oxidation in human skeletal muscle mitochondria (1983), Biochem. Soc. Trans., 11, 728-729.
[Furuta 1981b] Furuta, S.; Miyazawa, S.; Hashimoto, T. Induction of acyl-CoA dehydrogenases and electron transfer flavoprotein and their roles in fatty acid oxidation in rat liver mitochondria (1981), J. Biochem., 90, 1751-1756.
[Hughes 1988] Hughes, K.T.; Simons R.W.; Nunn, W.D. Regulation of fatty acid degradation in Escherichia coli: fadR superrepressor mutants are unable to utilize fatty acids as the sole carbon source (1988), J. Bacteriol., 170, 1666-1671.
[Veitch 1989] Veitch, K.; Draye, J.P.; Vamecq, J.; Causey, A.G.; Barlett, K.; Sherratt, H.S.A; Van Hoof,F. Altered acyl-CoA metabolism in riboflavin deficiency (1989), Biochim. Biophys. Acta, 1006, 335-343.
[Ijlst 1993] Ijlst, L.; Wanders,R.J.A. A simple spectrophotometric assay for long-chain acyl-CoA dehydrogenase activity measurements in human skin fibroblasts (1993), Ann. Clin. Biochem., 30, 293-297.
[Djordjevic 1994] Djordjevic, S.; Dong, Y.; Paschke, R.; Frerman, F.E.; Strauss, A.W.; Kim, J.J. Identification of the catalytic base in long chain acyl-CoA dehydrogenase (1994), Biochemistry, 33, 4258-4264.
[Aoyama 1995] Aoyama, T.; Souri, M.; Ushikubo, S.; Kamijo, T.; Yamaguchi, S.; Kelley, R.I.; Rhead, W.J.; Uetake, K.; Tanaka, K.; Hashimoto, T. Purification of human very-long-chain acyl-coenzyme A dehydrogenase and characterization of its deficiency in seven patients (1995), J. Clin. Invest., 95, 2465-2473.
[Battaile 1998] Battaile, K.P.; McBurney, M.; Van Veldhoven, P.P.; Vockley, J. Human long chain, very long chain and medium chain acyl-CoA dehydrogenases are specific for the S-enantiomer of 2-methylpentadecanoyl-CoA (1998), Biochim. Biophys. Acta, 1390, 333-338.
[Bode 1999] Bode, K.; Hooks, M.A.; Couee, I. Identification, separation, and characterization of acyl-coenzyme A dehydrogenases involved in mitochondrial beta-oxidation in higher plants (1999), Plant Physiol., 119, 1305-1314.
[Takagi 2003] Takagi, M.; Yamakawa, H.; Watanabe, T.; Suga, T.; Yamada, J. Inducible expression of long-chain acyl-CoA hydrolase gene in cell cultures (2003), Mol. Cell. Biochem., 252, 379-385.
[Tani 2002] Tani, A.; Ishige, T.; Sakai, Y.; Kato, N. Two acyl-CoA dehydrogenases of Acinetobacter sp. strain M-1 that uses very long-chain n-alkanes (2002), J. Biosci. Bioeng., 94, 326-329.
[Clark-Taylor 2004] Clark-Taylor, T.; Clark-Taylor, B.E. Is autism a disorder of fatty acid metabolism? Possible dysfunction of mitochondrial beta-oxidation by long chain acyl-CoA dehydrogenase (2004), Med. Hypotheses, 62, 970-975.
[Berger 2004] Berger, P.S.; Wood, P.A. Disrupted blastocoele formation reveals a critical developmental role for long-chain acyl-CoA dehydrogenase (2004), Mol. Genet. Metab., 82, 266-272.
[Takagi 2006] Takagi, M.; Ohtomo, T.; Hiratsuka, K.; Kuramochi, Y.; Suga, T.; Yamada, J. Localization of a long-chain acyl-CoA hydrolase in spermatogenic cells in mice (2006), Arch. Biochem. Biophys., 446, 161-166.
[Yamada 2005] Yamada, J. Long-chain acyl-CoA hydrolase in the brain (2005), Amino Acids, 28, 273-278.
[Mason 2005] Mason, K.E.; Stofan, D.A.; Szweda, L.I. Inhibition of very long chain acyl-CoA dehydrogenase during cardiac ischemia (2005), Arch. Biochem. Biophys., 437, 138-143.
[Oey 2006] Oey, N.A.; Ruiter, J.P.N.; Ijlst, L.; Attie-Bitach, T.; Vekemans, M.; Wanders, R.J.A.; Wijburg, F.A. Acyl-CoA dehydrogenase 9 (ACAD 9) is the long-chain acyl-CoA dehydrogenase in human embryonic and fetal brain (2006), Biochem. Biophys. Res. Commun., 346, 33-37.
[Djouadi 2005] Djouadi, F.; Aubey, F.; Schlemmer, D.; Ruiter, J.P.N.; Wanders, R.J.A.; Strauss, A.W.; Bastin, J. Bezafibrate increases very-long-chain acyl-CoA dehydrogenase protein and mRNA expression in deficient fibroblasts and is a potential therapy for fatty acid oxidation disorders (2005), Hum. Mol. Genet., 14, 2695-2703.
[Merritt II 2006] Merritt II, J.L.; Matern, D.; Vockley, J.; Daniels, J.; Ngyen, T.V.; Schowalter, D.B. In vitro characterization and in vivo expression of human very-long chain acyl-CoA dehydrogenase (2006), Mol. Genet. Metab., 88, 351-358.
[Gobin-Limballe 2007] Gobin-Limballe, S.; Djouadi, F.; Aubey, F.; Olpin, S.; Andresen, B.S.; Yamaguchi, S.; Mandel, H.; Fukao, T.; Ruiter, J.P.; Wanders, R.J.; McAndrew, R.; Kim, J.J.; Bastin, J. Genetic basis for correction of very-long-chain acyl-coenzyme A dehydrogenase deficiency by bezafibrate in patient fibroblasts: toward a genotype-based therapy (2007), Am. J. Hum. Genet., 81, 1133-1143.
[Werdich 2007] Werdich, A.A.; Baudenbacher, F.; Dzhura, I.; Jeyakumar, L.H.; Kannankeril, P.J.; Fleischer, S.; LeGrone, A.; Milatovic, D.; Aschner, M.; Strauss, A.W.; Anderson, M.E.; Exil, V.J. Polymorphic ventricular tachycardia and abnormal Ca2+ handling in very-long-chain acyl-CoA dehydrogenase null mice (2007), Am. J. Physiol. Heart Circ. Physiol., 292, H2202-H2211.
[Law 2007] Law, L.K.; Tang, N.L.; Tong, M.K.; Mak, T.W.; Wanders, R.J.; Lam, C.W. Novel missense mutations in the first Chinese patient with very-long-chain acyl-CoA dehydrogenase deficiency (2007), Clin. Chim. Acta, 375, 173-174.
[McAndrew 2008] McAndrew, R.P.; Wang, Y.; Mohsen, A.W.; He, M.; Vockley, J.; Kim, J.J. Structural basis for substrate fatty acyl chain specificity: crystal structure of human very-long-chain acyl-CoA dehydrogenase (2008), J. Biol. Chem., 283, 9435-9443.
[Zia 2007] Zia, A.; Kolodny, E.H.; Pastores, G.M. Very long chain acyl-CoA dehydrogenase deficiency in a pair of mildly affected monozygotic twin sister in their late fifties (2007), J. Inherit. Metab. Dis., 30, 817-817.
[Goetzman 2007] Goetzman, E.S.; Wang, Y.; He, M.; Mohsen, A.W.; Ninness, B.K.; Vockley, J. Expression and characterization of mutations in human very long-chain acyl-CoA dehydrogenase using a prokaryotic system (2007), Mol. Genet. Metab., 91, 138-147.
[Tajima 2008] Tajima, G.; Sakura, N.; Shirao, K.; Okada, S.; Tsumura, M.; Nishimura, Y.; Ono, H.; Hasegawa, Y.; Hata, I.; Naito, E.; Yamaguchi, S.; Shigematsu, Y.; Kobayashi, M. Development of a new enzymatic diagnosis method for very-long-chain acyl-CoA dehydrogenase deficiency by detecting 2-hexadecenoyl-CoA production and its application in tandem mass spectrometry-based selective screening and newborn screening in Japan (2008), Pediatr. Res., 64, 667-672.
[Zhang 2007] Zhang, D.; Liu, Z.X.; Choi, C.S.; Tian, L.; Kibbey, R.; Dong, J.; Cline, G.W.; Wood, P.A.; Shulman, G.I. Mitochondrial dysfunction due to long-chain acyl-CoA dehydrogenase deficiency causes hepatic steatosis and hepatic insulin resistance (2007), Proc. Natl. Acad. Sci. USA, 104, 17075-17080.
[Beattie 2008] Beattie, S.G.; Goetzman, E.; Tang, Q.; Conlon, T.; Campbell-Thompson, M.; Matern, D.; Vockley, J.; Flotte, T.R. Recombinant adeno-associated virus-mediated gene delivery of long chain acyl coenzyme A dehydrogenase (LCAD) into LCAD-deficient mice (2008), J. Gene Med., 10, 1113-1123.
[Arnold 2009] Arnold, G.L.; Van Hove, J.; Freedenberg, D.; Strauss, A.; Longo, N.; Burton, B.; Garganta, C.; Ficicioglu, C.; Cederbaum, S.; Harding, C.; Boles, R.G.; Matern, D.; Chakraborty, P.; Feigenbaum, A. A Delphi clinical practice protocol for the management of very long chain acyl-CoA dehydrogenase deficiency (2009), Mol. Genet. Metab., 96, 85-90.
[Korematsu 2009] Korematsu, S.; Kosugi, Y.; Kumamoto, T.; Yamaguchi, S.; Izumi, T. Novel mutation of early, perinatal-onset, myopathic-type very-long-chain acyl-CoA dehydrogenase deficiency (2009), Pediatr. Neurol., 41, 151-153.
[ter Veld 2009] ter Veld, F.; Mueller, M.; Kramer, S.; Haussmann, U.; Herebian, D.; Mayatepek, E.; Laryea, M.D.; Primassin, S.; Spiekerkoetter, U. A novel tandem mass spectrometry method for rapid confirmation of medium- and very long-chain acyl-CoA dehydrogenase deficiency in newborns (2009), PLoS ONE, 4, e6449.
[Li 2010] Li, Z.; Zhai, Y.; Fang, J.; Zhou, Q.; Geng, Y.; Sun, F. Purification, crystallization and preliminary crystallographic analysis of very-long-chain acyl-CoA dehydrogenase from Caenorhabditis elegans (2010), Acta Crystallogr. Sect. F, 66, 426-430.
[Maher 2010] Maher, A.C.; Mohsen, A.W.; Vockley, J.; Tarnopolsky, M.A. Low expression of long-chain acyl-CoA dehydrogenase in human skeletal muscle (2010), Mol. Genet. Metab., 100, 163-167.
[Rudolf 2015] Rudolf, J.D.; Dong, L.B.; Huang, T.; Shen, B. A genetically amenable platensimycin- and platencin-overproducer as a platform for biosynthetic explorations: a showcase of PtmO4, a long-chain acyl-CoA dehydrogenase (2015), Mol. Biosyst., 11, 2717-2726.